A compound

Properties
  Formula: C23H34N3O10P
  Exact mass: 543.1982
  Mol weight: 543.50

Name of this compound: Phosphoramidon
KEGG compound C00563

Cross-references
  CAS: 36357-77-4
  PubChem: 3843
  KNApSAcK: C00017972
  PDB-CCD: RDF[PDBj]
  NIKKAJI: J18.388A
